Reaction: hydrogencarbonate (MNXM1094693) [side 1] + prostaglandin E1 (MNXM730388) [side 2] = hydrogencarbonate (MNXM1094693) [side 2] + prostaglandin E1 (MNXM730388) [side 1]
Mass and charge balanced. Transport between compartments.
Compounds:
- hydrogencarbonate (MNXM1094693; chebi:17544), CHO3, charge -1, SMILES [H]OC(=O)[O-]
- prostaglandin E1 (MNXM730388; chebi:57397), C20H33O5, charge -1, SMILES CCCCC[C@H](O)/C=C/[C@H]1[C@H](O)CC(=O)[C@@H]1CCCCCCC(=O)[O-]

The same reaction in each source database:
- BiGG: Bicarbonate [extracellular] + Prostaglandin E1 [cytosol] = Bicarbonate [cytosol] + Prostaglandin E1 [extracellular]
- VMH: Bicarbonate [cytosol] + prostaglandin E1(1-) [extracellular] => Bicarbonate [extracellular] + prostaglandin E1(1-) [cytosol]

Names: Prostaglandin transport via bicarbonate countertransport

Source identifiers: BiGG PROSTGE1t, VMH PROSTGE1t
MetaNetX MNXR103199
